Pathway figure: Illustration of the COX-2/mPGES-1/PGE2pathway in high salt-induced natriuretic response
Paper: REGULATION AND FUNCTION OF RENAL MEDULLARY CYCLOOXYGENASE-2 DURING HIGH SALT LOADING. Tianxin Yang, et al. Front Biosci (Landmark Ed). ;22:128-136. PMC5556694, F1

Caption: Illustration of the COX-2/mPGES-1/PGE2pathway in high salt-induced natriuretic response. High salt loading induces renal medullary COX-2 expression via multiple mechanisms involving hypertonicity, flow shear stress, and HIF-1α. COX-2 couples with mPGES-1 to produce PGE2 to inhibit tubular Na+ transport and increases medullary blood flow, resulting in increased urinary Na+ excretion and reestablishment of Na+ balance.
